Pathway figure: FAR1/FHY3 Transcription Factors Positively Regulate the Salt and Temperature Stress Responses in Eucalyptus grandis
Paper: FAR1/FHY3 Transcription Factors Positively Regulate the Salt and Temperature Stress Responses in Eucalyptus grandis. Jiahao Dai, et al. Front Plant Sci. 2022;13:883654. PMC9115564, F9
Text mining of the figure suggests these Homo sapiens genes: SOS1, FAR1

Caption: A model of the function of FAR1/FHY3 under salt stress (modified from Halfter et al., ; Shi et al., ; Zhou et al., ). Under high/low salt stress, due to different response activities, different FAR1/FHY3 genes were activated successively to further activate downstream salt stress-induced genes, and then achieved Na+ balance inside and outside the vacuole and cell membrane through SOS pathway.
